# GABA-A (a6-b2-d) receptor
Type: complex
Organism: Homo sapiens
Identifier: SIGNOR-C328
Members: GABRD, GABRB2, GABRA6

Targets:
GABA-A (a6-b2-d) receptor (complex) down-regulates CRHR1 (indirect). PMID 33536967
GABA-A (a6-b2-d) receptor (complex) down-regulates CRHR2 (indirect). PMID 33536967
GABA-A (a6-b2-d) receptor (complex) down-regulates Excitatory_synaptic_transmission (phenotype) (indirect). PMID 18790874
GABA-A (a6-b2-d) receptor (complex) up-regulates the quantity of chloride (small molecule) by relocalization. PMID 18790874